(Gal)2 (GalNAc)1 (GlcNAc)1 (Neu5Ac)2 (S)1
KEGG glycan G04784

## Properties
* Mass: 1411.3
* Composition: (Gal)2 (GalNAc)1 (GlcNAc)1 (Neu5Ac)2 (S)1

## Cross-references
* CCSD
* GlyTouCan: G41836YE
* JCGGDB: JCGG-STR011198
